Pathway: glycolysis
Organism: Bacillus anthracis (strain A0248)

Class: Carbohydrate degradation

Sub-pathway: D-glyceraldehyde 3-phosphate and glycerone phosphate from D-glucose
Step 3 of 4: ATP-dependent 6-phosphofructokinase, gene pfkA (BAA_4855), UniProt C3PAI8, EC 2.7.1.11
  beta-D-fructose 6-phosphate + ATP = beta-D-fructose 1,6-bisphosphate + ADP + H(+) [RHEA:16109]
  Cofactors: Mg(2+)
  Regulation: Allosterically activated by ADP and other diphosphonucleosides, and allosterically inhibited by phosphoenolpyruvate.
  Location: Cytoplasm
  Function: Catalyzes the phosphorylation of D-fructose 6-phosphate to fructose 1,6-bisphosphate by ATP, the first committing step of glycolysis.
  Evidence for the pathway: by sequence model

Sub-pathway: pyruvate from D-glyceraldehyde 3-phosphate
Step 2 of 5: Phosphoglycerate kinase, gene pgk (BAA_5397), UniProt C3P0A6, EC 2.7.2.3
  (2R)-3-phosphoglycerate + ATP = (2R)-3-phospho-glyceroyl phosphate + ADP [RHEA:14801]
  Location: Cytoplasm
  Evidence for the pathway: by sequence model
Step 3 of 5: 2,3-bisphosphoglycerate-dependent phosphoglycerate mutase, gene gpmA (BAA_2544), UniProt C3PAW8, EC 5.4.2.11
  (2R)-2-phosphoglycerate = (2R)-3-phosphoglycerate [RHEA:15901]
  Evidence for the pathway: by sequence model
Step 4 of 5: Enolase, gene eno (BAA_5394), UniProt C3P0A3, EC 4.2.1.11
  (2R)-2-phosphoglycerate = phosphoenolpyruvate + H2O [RHEA:10164]
  Cofactors: Mg(2+)
  Location: Cytoplasm. Secreted. Cell surface
  Function: Catalyzes the reversible conversion of 2-phosphoglycerate (2-PG) into phosphoenolpyruvate (PEP). It is essential for the degradation of carbohydrates via glycolysis.
  Evidence for the pathway: by sequence model
